Hypercholesterolemia
Source: PathBank, through Pathway Commons. Organism: Homo sapiens.
Genes (23): ACAT1, ACAT2, CYP51A1, DHCR24, EBP, FDFT1, FDPS, GGPS1, HMGCR, HMGCS2, HSD17B7, IDI1, LIPA, LSS, MSMO1, MVD, MVK, NSDHL, PMVK, SC5D, SOAT1, SQLE, TM7SF2
Small molecules (35): (3S)-3-hydroxy-3-methylglutaryl-CoA; (R)-5-diphosphomevalonic acid; (R)-5-phosphomevalonic acid; (S)-2,3-epoxysqualene; 14-demethyllanosterol; 2-trans,6-trans-farnesyl diphosphate; 24,25-dihydrolanosterol; 3-Keto-4-methylzymosterol; 4,4-Dimethyl-5a-cholesta-8-en-3b-ol; 4,4-dimethyl-5alpha-cholesta-8,14,24-trien-3beta-ol; 4a-Carboxy-4b-methyl-5a-cholesta-8,24-dien-3b-ol; 4alpha-methylzymosterol; 5alpha-cholest-7-en-3beta-ol; 5alpha-cholest-8-en-3beta-ol; 5alpha-cholesta-7,24-dien-3beta-ol; 7-dehydrodesmosterol; 8-Dehydrocholesterol; Coenzyme A; acetoacetyl-CoA; acetyl-CoA; calciol; cholesta-5,7-dien-3beta-ol; cholesterol; cholesteryl ester; desmosterol; formic acid; geranyl diphosphate; hexadecanoic acid; isopentenyl diphosphate; lanosterol; mevalonic acid; prenyl diphosphate; squalene; water; zymosterol
Pathway Commons derived these pairs by rule from the database's reactions. Any PMIDs belong to those reactions, and may not test the pair.

Network:
ACAT1 catalyses a step that precedes the step catalysed by ACAT2 [PMID 5725512, 15733928, 17371050]; HMGCS2 [PMID 676035, 3709573, 5725512, 7893153, 11479731, 17371050].
ACAT2 catalyses a step that precedes the step catalysed by ACAT1 [PMID 5725512, 15733928, 17371050]; HMGCS2 [PMID 1358203, 7893153, 15733928].
CYP51A1 catalyses a step that precedes the step catalysed by TM7SF2 [PMID 2007571, 3771545, 8619637, 11969204, 12618959, 16784888 and 1 more].
DHCR24 catalyses a step that precedes the step catalysed by CYP51A1, MSMO1; EBP [PMID 10391218, 10391219, 11519011, 14404284, 17984220, 19520779 and 2 more]; SC5D [PMID 3037232, 10344195, 10786622, 11519011, 12189593, 17984220 and 2 more].
EBP catalyses a step that precedes the step catalysed by DHCR24 [PMID 3037232, 9894009, 10391219, 11519011, 12133002, 17984220 and 2 more]; SC5D [PMID 2422166, 3997841, 9291139, 9894009, 10344195, 10391218 and 8 more].
FDFT1 catalyses a step that precedes the step catalysed by SQLE [PMID 7864626, 10666321, 10896663].
FDPS catalyses a step that precedes the step catalysed by GGPS1 [PMID 7295734, 9741684, 10026212, 16684881, 16698791, 33246356].
GGPS1 catalyses a step that precedes the step catalysed by FDPS [PMID 7295734, 9741684, 10026212, 16684881, 16698791, 33246356].
HMGCS2 catalyses a step that precedes the step catalysed by ACAT1 [PMID 676035, 3709573, 5725512, 7893153, 11479731, 17371050]; ACAT2 [PMID 1358203, 7893153, 15733928].
LSS catalyses a step that precedes the step catalysed by CYP51A1 [PMID 2007571, 3771545, 5918048, 8593458, 8619637, 11969204 and 2 more]; DHCR24 [PMID 1577721, 3356951, 3746668, 5918048, 8593458, 14404284 and 3 more].
MSMO1 catalyses a step that precedes the step catalysed by NSDHL [PMID 240818, 4401584, 7228857, 8663358, 10710235, 12829805 and 1 more].
MVD catalyses a step that precedes the step catalysed by FDPS [PMID 7295734, 8188698, 8626466, 9741684, 10026212, 16684881 and 2 more]; GGPS1 [PMID 6833883, 8626466, 9741684, 10026212, 16684881, 16698791 and 6 more].
NSDHL catalyses a step that precedes the step catalysed by HSD17B7 [PMID 4401584, 10710235, 11969204, 12829805, 14506130].
SC5D catalyses a step that precedes the step catalysed by DHCR24, EBP.
SQLE catalyses a step that precedes the step catalysed by LSS [PMID 5918048, 8593458, 10666321, 14766201].
TM7SF2 catalyses a step that precedes the step catalysed by DHCR24; MSMO1 [PMID 16784888].
4a-Carboxy-4b-methyl-5a-cholesta-8,24-dien-3b-ol is consumed under control of NSDHL.
Coenzyme A is consumed under control of ACAT1, ACAT2.
Each of acetoacetyl-CoA, acetyl-CoA is consumed under control of ACAT1, ACAT2, HMGCS2.
water is consumed under control of HMGCS2.
squalene is consumed under control of SQLE [PMID 10666321].
(S)-2,3-epoxysqualene is consumed under control of LSS [PMID 5918048, 8593458, 14766201, 17925399, 17925400, 18830876 and 1 more].
(3S)-3-hydroxy-3-methylglutaryl-CoA is consumed under control of HMGCR [PMID 2991281, 6833883, 17015489, 18216769].
hexadecanoic acid is consumed under control of LIPA, SOAT1.
(R)-5-diphosphomevalonic acid is consumed under control of MVD [PMID 6833883, 8188698, 8626466, 17015489, 18216769].
prenyl diphosphate is consumed under control of FDPS, GGPS1 [PMID 9741684, 10026212, 16684881, 33246356]; IDI1.
cholesterol is consumed under control of DHCR24, LIPA; SOAT1 [PMID 8049197, 8407899, 9020103, 9756920, 9857049, 10438503 and 4 more].
5alpha-cholesta-7,24-dien-3beta-ol is consumed under control of DHCR24 [PMID 3037232, 11519011, 17984220, 19520779, 19520780].
lanosterol is consumed under control of CYP51A1 [PMID 2007571, 3771545, 8619637, 11969204, 18694951, 20149798]; DHCR24 [PMID 1577721, 3356951, 3746668, 14404284, 23050906, 24095826].
isopentenyl diphosphate is consumed under control of FDPS, GGPS1, IDI1.
5alpha-cholest-7-en-3beta-ol is consumed under control of DHCR24; EBP [PMID 11111101]; SC5D [PMID 10344195, 10786622, 12189593, 12812989, 14404284, 26114596].
geranyl diphosphate is consumed under control of FDPS, GGPS1 [PMID 9741684, 10026212, 16684881].
2-trans,6-trans-farnesyl diphosphate is consumed under control of FDFT1.
(R)-5-phosphomevalonic acid is consumed under control of PMVK.
desmosterol is consumed under control of DHCR24 [PMID 6833883, 11519011, 17015489, 17984220, 18216769, 19520779 and 2 more].
cholesta-5,7-dien-3beta-ol is consumed under control of DHCR24, EBP, SC5D.
4,4-dimethyl-5alpha-cholesta-8,14,24-trien-3beta-ol is consumed under control of TM7SF2 [PMID 12618959, 16784888].
zymosterol is consumed under control of DHCR24 [PMID 11519011, 14404284, 17984220, 19520779, 19520780, 26114596]; EBP [PMID 2422166, 9894009, 10391218, 10391219, 12133002].
14-demethyllanosterol is consumed under control of DHCR24, MSMO1.
mevalonic acid is consumed under control of MVK [PMID 9392419].
Each of 7-dehydrodesmosterol, 24,25-dihydrolanosterol is consumed under control of DHCR24.
3-Keto-4-methylzymosterol is consumed under control of HSD17B7.
4a-Carboxy-4b-methyl-5a-cholesta-8,24-dien-3b-ol is used to produce 3-Keto-4-methylzymosterol.
Coenzyme A is used to produce acetyl-CoA.
acetoacetyl-CoA is used to produce (3S)-3-hydroxy-3-methylglutaryl-CoA, Coenzyme A, acetyl-CoA.
acetyl-CoA is used to produce (3S)-3-hydroxy-3-methylglutaryl-CoA, Coenzyme A, acetoacetyl-CoA.
water is used to produce (3S)-3-hydroxy-3-methylglutaryl-CoA, Coenzyme A.
squalene is used to produce (S)-2,3-epoxysqualene [PMID 1964954, 10666321].
(S)-2,3-epoxysqualene is used to produce lanosterol [PMID 5918048, 8593458, 14766201, 17925399, 17925400, 18830876 and 1 more].
(3S)-3-hydroxy-3-methylglutaryl-CoA is used to produce Coenzyme A, mevalonic acid.
hexadecanoic acid is used to produce cholesteryl ester, water.
(R)-5-diphosphomevalonic acid is used to produce isopentenyl diphosphate.
prenyl diphosphate is used to produce isopentenyl diphosphate; geranyl diphosphate [PMID 9741684, 10026212, 16684881, 33246356].
cholesterol is used to produce water; cholesteryl ester [PMID 4335615, 4340992, 8049197, 8407899, 9756920, 9829992 and 7 more]; desmosterol [PMID 11111101].
5alpha-cholesta-7,24-dien-3beta-ol is used to produce 5alpha-cholest-7-en-3beta-ol [PMID 7946524, 17984220, 19520779, 19520780]; 7-dehydrodesmosterol [PMID 3997841, 10344195, 12189593, 12812989].
lanosterol is used to produce 4,4-dimethyl-5alpha-cholesta-8,14,24-trien-3beta-ol [PMID 2007571, 3771545, 7946524, 8619637, 10405341, 11111101 and 2 more]; 24,25-dihydrolanosterol [PMID 14404284, 23050906, 24095826]; formic acid.
isopentenyl diphosphate is used to produce 2-trans,6-trans-farnesyl diphosphate, geranyl diphosphate, prenyl diphosphate.
5alpha-cholest-7-en-3beta-ol is used to produce 5alpha-cholesta-7,24-dien-3beta-ol [PMID 7946524]; 5alpha-cholest-8-en-3beta-ol [PMID 4475632, 5810070, 11111101, 12133002]; cholesta-5,7-dien-3beta-ol [PMID 10344195, 12189593, 12812989, 14404284, 26114596].
geranyl diphosphate is used to produce 2-trans,6-trans-farnesyl diphosphate.
2-trans,6-trans-farnesyl diphosphate is used to produce squalene.
(R)-5-phosphomevalonic acid is used to produce (R)-5-diphosphomevalonic acid.
desmosterol is used to produce cholesterol [PMID 6833883, 11111101, 11519011, 17015489, 17984220, 18216769 and 2 more].
cholesta-5,7-dien-3beta-ol is used to produce 5alpha-cholest-7-en-3beta-ol, 7-dehydrodesmosterol, 8-Dehydrocholesterol, calciol; cholesterol [PMID 9465114, 14404284, 15670717, 26114596].
4,4-dimethyl-5alpha-cholesta-8,14,24-trien-3beta-ol is used to produce 14-demethyllanosterol [PMID 7946524, 9878250, 11969204, 12618959, 16784888].
zymosterol is used to produce 5alpha-cholesta-7,24-dien-3beta-ol [PMID 2422166, 10391218, 10391219]; 5alpha-cholest-8-en-3beta-ol [PMID 9291139, 9638657, 11519011, 12162789, 14404284, 17984220 and 3 more].
14-demethyllanosterol is used to produce 4a-Carboxy-4b-methyl-5a-cholesta-8,24-dien-3b-ol [PMID 6299366, 7430141, 14653780]; 4,4-Dimethyl-5a-cholesta-8-en-3b-ol.
4alpha-methylzymosterol is used to produce zymosterol [PMID 11108725].
mevalonic acid is used to produce (R)-5-phosphomevalonic acid.
7-dehydrodesmosterol is used to produce desmosterol [PMID 9465114, 10329655, 11111101]; cholesta-5,7-dien-3beta-ol.
24,25-dihydrolanosterol is used to produce lanosterol.
3-Keto-4-methylzymosterol is used to produce 4alpha-methylzymosterol.
Each of ACAT1, ACAT2 controls production of Coenzyme A, acetoacetyl-CoA, acetyl-CoA.
CYP51A1 controls production of 4,4-dimethyl-5alpha-cholesta-8,14,24-trien-3beta-ol [PMID 2007571, 3771545, 8619637, 11969204, 20149798]; formic acid.
DHCR24 controls production of 4,4-Dimethyl-5a-cholesta-8-en-3b-ol, 5alpha-cholesta-7,24-dien-3beta-ol, 7-dehydrodesmosterol, cholesta-5,7-dien-3beta-ol, desmosterol, lanosterol; cholesterol [PMID 6833883, 11519011, 17015489, 17984220, 18216769, 19520779 and 2 more]; 5alpha-cholest-8-en-3beta-ol [PMID 11519011, 14404284, 17984220, 19520779, 19520780, 26114596]; 5alpha-cholest-7-en-3beta-ol [PMID 3037232, 11519011, 17984220, 19520779, 19520780]; 24,25-dihydrolanosterol [PMID 1577721, 3356951, 3746668, 14404284, 23050906, 24095826].
EBP controls production of cholesterol; 5alpha-cholesta-7,24-dien-3beta-ol [PMID 2422166, 9894009, 10391218, 10391219, 12133002]; 5alpha-cholest-8-en-3beta-ol [PMID 11111101].
FDFT1 controls production of squalene [PMID 1318747, 7864626, 10896663].
Each of FDPS, GGPS1 controls production of geranyl diphosphate [PMID 9741684, 10026212, 16684881, 33246356]; 2-trans,6-trans-farnesyl diphosphate.
HMGCR controls production of Coenzyme A, mevalonic acid.
HMGCS2 controls production of Coenzyme A; (3S)-3-hydroxy-3-methylglutaryl-CoA [PMID 1358203, 7893153, 11479731].
HSD17B7 controls production of 4alpha-methylzymosterol [PMID 12829805].
IDI1 controls production of prenyl diphosphate [PMID 8806705]; isopentenyl diphosphate.
LIPA controls production of cholesteryl ester, water.
LSS controls production of lanosterol [PMID 5918048, 8593458, 14766201, 17925399, 17925400, 18830876 and 1 more].
MSMO1 controls production of 4a-Carboxy-4b-methyl-5a-cholesta-8,24-dien-3b-ol.
MVD controls production of isopentenyl diphosphate.
MVK controls production of (R)-5-phosphomevalonic acid.
NSDHL controls production of 3-Keto-4-methylzymosterol.
PMVK controls production of (R)-5-diphosphomevalonic acid [PMID 6833883, 11111079, 14729858, 16519518, 17015489, 18216769].
SC5D controls production of 5alpha-cholest-7-en-3beta-ol; cholesta-5,7-dien-3beta-ol [PMID 10344195, 10786622, 12189593, 12812989, 14404284, 26114596].
SOAT1 controls production of water; cholesteryl ester [PMID 8049197, 8407899, 9756920, 10438503, 11584272, 15850387 and 2 more].
SQLE controls production of (S)-2,3-epoxysqualene [PMID 10666321].
TM7SF2 controls production of 14-demethyllanosterol [PMID 12618959, 16784888].
Coenzyme A reacts with acetoacetyl-CoA.
acetoacetyl-CoA reacts with acetyl-CoA, water.
acetyl-CoA reacts with water.
hexadecanoic acid reacts with cholesterol.
prenyl diphosphate reacts with isopentenyl diphosphate.
isopentenyl diphosphate reacts with geranyl diphosphate.